Pam(3)CSK(4) peptide
Sparus aurata, Comparative Toxicogenomics Database, MeSH C508075

Pam(3)CSK(4) peptide results in increased expression of mRNA:
- IL1B, PTGS2 (PMID 17087994)
